MNXR163173: Ursodeoxycholic acid 3-sulfate ABC bile acid transporter

Reaction: Ursodeoxycholic acid 3-sulfate (MNXM1363638) [side 1] + H(+) (MNXM1) [side 2] + ADP (MNXM40333) [side 2] + phosphate (MNXM9) [side 2] = Ursodeoxycholic acid 3-sulfate (MNXM1363638) [side 2] + ATP (MNXM3) [side 2] + H2O (WATER) [side 2]
Mass and charge balanced. Transport between compartments.

The same reaction in each source database:
- BiGG UDCA3Sabc (Ursodeoxycholic acid 3-sulfate ABC bile acid transporter): ADP C10H12N5O10P2 [cytosol] + H+ [cytosol] + Phosphate [cytosol] + Ursodeoxycholic acid 3-sulfate [extracellular] = ATP C10H12N5O13P3 [cytosol] + H2O H2O [cytosol] + Ursodeoxycholic acid 3-sulfate [cytosol]
